Organism: Francisella tularensis subsp. holarctica (strain LVS)

Sub-pathway: isopentenyl diphosphate from 1-deoxy-D-xylulose 5-phosphate
Step 1 of 6: 1-deoxy-D-xylulose 5-phosphate reductoisomerase, gene dxr (FTL_0534), UniProt Q2A4P9, EC 1.1.1.267
  1-deoxy-D-xylulose 5-phosphate + NADPH + H(+) => 2-C-methyl-D-erythritol 4-phosphate + NADP(+) [RHEA:13717]
  Cofactors: Mg(2+), Mn(2+)
  Function: Catalyzes the NADPH-dependent rearrangement and reduction of 1-deoxy-D-xylulose-5-phosphate (DXP) to 2-C-methyl-D-erythritol 4-phosphate (MEP).
  Evidence for the pathway: by sequence model
Step 3 of 6: 4-diphosphocytidyl-2-C-methyl-D-erythritol kinase, gene ispE (FTL_0151), UniProt Q2A5Q2, EC 2.7.1.148
  4-CDP-2-C-methyl-D-erythritol + ATP = 4-CDP-2-C-methyl-D-erythritol 2-phosphate + ADP + H(+) [RHEA:18437]
  Evidence for the pathway: by sequence model
Step 4 of 6: 2-C-methyl-D-erythritol 2,4-cyclodiphosphate synthase, gene ispF (FTL_0833), UniProt Q2A3Z7, EC 4.6.1.12
  4-CDP-2-C-methyl-D-erythritol 2-phosphate = 2-C-methyl-D-erythritol 2,4-cyclic diphosphate + CMP [RHEA:23864]
  Cofactors: a divalent metal cation
  Evidence for the pathway: by sequence model
Step 6 of 6: 4-hydroxy-3-methylbut-2-enyl diphosphate reductase, gene ispH (FTL_0327), UniProt Q2A587, EC 1.17.7.4
  isopentenyl diphosphate + 2 oxidized [2Fe-2S]-[ferredoxin] + H2O = (2E)-4-hydroxy-3-methylbut-2-enyl diphosphate + 2 reduced [2Fe-2S]-[ferredoxin] + 2 H(+) [RHEA:24488]
  dimethylallyl diphosphate + 2 oxidized [2Fe-2S]-[ferredoxin] + H2O = (2E)-4-hydroxy-3-methylbut-2-enyl diphosphate + 2 reduced [2Fe-2S]-[ferredoxin] + 2 H(+) [RHEA:24825]
  Cofactors: [4Fe-4S] cluster
  Function: Catalyzes the conversion of 1-hydroxy-2-methyl-2-(E)-butenyl 4-diphosphate (HMBPP) into a mixture of isopentenyl diphosphate (IPP) and dimethylallyl diphosphate (DMAPP). Acts in the terminal step of the DOXP/MEP pathway for isoprenoid precursor biosynthesis.
  Evidence for the pathway: by sequence model

Pathway: isopentenyl diphosphate biosynthesis via DXP pathway (isoprenoid biosynthesis) in Francisella tularensis subsp. holarctica (strain LVS).
